Zhuang2011 - Ecoli FBA with membrane economics (BioModels MODEL1105030000): Threonine and Lysine Metabolism
Organism: Escherichia coli
18 reactions and 19 genes.

1. aspartate kinase (ASPK), EC 2.7.2.4
   L-Aspartate + ATP ⇌ 4-Phospho-L-aspartate + ADP  (cytoplasm)
   Genes: thrA or metL or lysC

2. aspartate semialdehyde dehydrogenase (ASAD), EC 1.2.1.11
   L-Aspartate-4-semialdehyde + Nicotinamide-adenine-dinucleotide-phosphate + Phosphate ⇌ 4-Phospho-L-aspartate + H + Nicotinamide-adenine-dinucleotide-phosphate--reduced  (cytoplasm)
   Genes: asd

3. L allo threonine dehydrogenase (ATHRDHr), EC 1.1.1.381
   L-Allo-threonine + Nicotinamide-adenine-dinucleotide-phosphate ⇌ L-2-Amino-3-oxobutanoate + H + Nicotinamide-adenine-dinucleotide-phosphate--reduced  (cytoplasm)
   Genes: ydfG

4. L 2 amino 3 oxobutanoate decarboxylation spontaneous (AOBUTDs), EC 1.1.1.381
   L-2-Amino-3-oxobutanoate + H → Aminoacetone + CO2  (cytoplasm)
   Genes: none (spontaneous)

5. dihydrodipicolinate reductase NADPH (DHDPRy), EC 1.3.1.26
   2-3-Dihydrodipicolinate + H + Nicotinamide-adenine-dinucleotide-phosphate--reduced → Nicotinamide-adenine-dinucleotide-phosphate + 2-3-4-5-Tetrahydrodipicolinate  (cytoplasm)
   Genes: dapB

6. homoserine dehydrogenase NADPH (HSDy), EC 1.1.1.3
   L-Homoserine + Nicotinamide-adenine-dinucleotide-phosphate ⇌ L-Aspartate-4-semialdehyde + H + Nicotinamide-adenine-dinucleotide-phosphate--reduced  (cytoplasm)
   Genes: metL or thrA

7. dihydrodipicolinate synthase (DHDPS)
   L-Aspartate-4-semialdehyde + Pyruvate → 2-3-Dihydrodipicolinate + 2 H2O + H  (cytoplasm)
   Genes: dapA

8. tetrahydrodipicolinate succinylase (THDPS), EC 2.3.1.117
   H2O + Succinyl-CoA + 2-3-4-5-Tetrahydrodipicolinate → Coenzyme-A + N-Succinyl-2-L-amino-6-oxoheptanedioate  (cytoplasm)
   Genes: dapD

9. succinyldiaminopimelate transaminase (SDPTA), EC 2.6.1.17
   2-Oxoglutarate + N-Succinyl-LL-2-6-diaminoheptanedioate ⇌ L-Glutamate + N-Succinyl-2-L-amino-6-oxoheptanedioate  (cytoplasm)
   Genes: argD

10. homoserine kinase (HSK), EC 2.7.1.39
   ATP + L-Homoserine → ADP + H + O-Phospho-L-homoserine  (cytoplasm)
   Genes: thrB

11. threonine synthase (THRS), EC 4.2.3.1
   H2O + O-Phospho-L-homoserine → Phosphate + L-Threonine  (cytoplasm)
   Genes: thrC

12. Threonine aldolase (THRAi)
   L-Threonine → Acetaldehyde + Glycine  (cytoplasm)
   Genes: glyA or ltaE

13. phospho L threonine phosphatase periplasmic (PTHRpp), EC 3.1.3
   H2O + L-Threonine-O-3-phosphate → Phosphate + L-Threonine  (periplasm)
   Genes: aphA

14. succinyl diaminopimelate desuccinylase (SDPDS), EC 3.5.1.18
   H2O + N-Succinyl-LL-2-6-diaminoheptanedioate → LL-2-6-Diaminoheptanedioate + Succinate  (cytoplasm)
   Genes: dapE

15. diaminopimelate epimerase (DAPE), EC 5.1.1.7
   LL-2-6-Diaminoheptanedioate ⇌ meso-2-6-Diaminoheptanedioate  (cytoplasm)
   Genes: dapF

16. diaminopimelate decarboxylase (DAPDC), EC 4.1.1.20
   meso-2-6-Diaminoheptanedioate + H → CO2 + L-Lysine  (cytoplasm)
   Genes: lysA

17. lysine decarboxylase (LYSDC), EC 4.1.1.18
   H + L-Lysine → 1-5-Diaminopentane + CO2  (cytoplasm)
   Genes: ldcC or cadA

18. L allo Threonine Aldolase (THRA2i)
   L-Allo-threonine → Acetaldehyde + Glycine  (cytoplasm)
   Genes: glyA or ltaE

Genes: asd, thrA, metL, lysC, ydfG, lysA, dapF, dapB, dapA, thrB, ldcC, cadA, aphA, dapE, argD, dapD, glyA, ltaE, thrC